# Monensin (USP)
KEGG drug D05068
Also called: Coban (TN)

Properties
- Formula: C31H52O9(R1)(R2)
- Type: PK
- Source: Streptomyces cinnamonensis

Efficacy
- Antibacterial, Antifungal, Antiprotozoal

Comment
- Monensin A (R1= -CH(CH3)COOH, R2= -CH2CH3)
- Monensin B (R1= -CH(CH3)COOH, R2= -CH3)
- Monensin C (R1= -(CH2)3COOH, R2= -CH2CH3)
- See Monensin
- Chemical structure group: DG01221

Cross-references
- PubChem: 47206795
